Candidate Homo sapiens genes, from OCR of the figure and alias matching: IGF1, IGF1R, CCND1, BAD

Caption: Schematic model of the survival and proliferative effects of AOF extract on RSC96 Schwann cell. Stimulation of Schwann cell with AOF extract activate IGF-I signaling, leading to upregulation of the PI3K/Akt pathway and activation of the cell cycle regulatory proteins cyclin D1, E and A, resulting in the survival and proliferation of RSC96 Schwann cell
Paper: Alpinia oxyphylla Miq. fruit extract activates IGFR-PI3K/Akt signaling to induce Schwann cell proliferation and sciatic nerve regeneration. Yung-Ming Chang, et al. BMC Complement Altern Med. 2017;17:184. PMC5374583, F7
Pathway figure: Survival and proliferative effects of AOF extract on RSC96 Schwann cell
